Phosphoglycerate mutase 1 (gene PGAM1, UniProt Q3SZ62, BMDBP00921)

Organism: Bos taurus
Type: enzyme
EC: 5.4.2.11, 5.4.2.4
General function: Carbohydrate transport and metabolism
Specific function: Interconversion of 3- and 2-phosphoglycerate with 2,3-bisphosphoglycerate as the primer of the reaction. Can also catalyze the reaction of EC 5.4.2.4 (synthase), but with a reduced activity.

Reactions:
2,3-Diphosphoglyceric acid + Water <=> 3-Phosphoglyceric acid + Hydrogen phosphate

Pathways:
Gluconeogenesis (SMP0087223); Glycolysis (SMP0087222)

Associated metabolites:
2-Phosphoglyceric acid; 3-Phosphoglyceric acid; Glyceric acid 1,3-biphosphate; 2,3-Diphosphoglyceric acid; 2-Phospho-D-glyceric acid